Organism: Mus musculus
Source: CORUM 5.0

Subunits:
1. Ptk2b
2. Sirpa

Complex: Ptk2b-Sirpa complex